pacritinib
Type: synthetic organic, approved drug

Targets:
1. fms related receptor tyrosine kinase 3 [FLT3] (inhibitor, inhibition; pIC50 7.7; human; PMID 21604762)
2. Janus kinase 1 [JAK1] (inhibitor, inhibition; pIC50 5.9; human; PMID 21604762)
3. Janus kinase 2 [JAK2] (inhibitor, inhibition; pIC50 7.6; human; PMID 21604762)
4. Janus kinase 3 [JAK3] (inhibitor, inhibition; pIC50 6.3; human; PMID 21604762)